ModelSEED biochemistry: compounds

debromoaplysiatoxin (cpd46670): formula C32H48O10, charge 0, mass 592.725; SMILES CO[C@@H](CC[C@H](C)[C@H]1O[C@@]23CC(OC(=O)C[C@H]([C@@H](C)O)OC(=O)C[C@](O)(O2)[C@H](C)CC3(C)C)[C@@H]1C)c1cccc(O)c1; InChIKey REAZZDPREXHWNV-BUNNSNHRSA-N; synonyms (1S,3R,4S,9R,13S,14R)-13-hydroxy-9-[(1R)-1-hydroxyethyl]-3-[(2S,5S)-5-(3-hydroxyphenyl)-5-methoxypentan-2-yl]-4,14,16,16-tetramethyl-2,6,10,17-tetraoxatricyclo[11.3.1.11,5]octadecane-7,11-dione; 17-debromoaplysiatoxin; MetaCyc CPD-21918
4-methyl-5-vinylthiazole (cpd46671): formula C6H7NS, charge 0, mass 125.188; SMILES C=Cc1scnc1C; InChIKey QUAMMXIRDIIGDJ-UHFFFAOYSA-N; synonyms MVT; MetaCyc CPD-24920
3-furoate (cpd46673): formula C5H3O3, charge -1, mass 111.077; SMILES O=C([O-])c1ccoc1; InChIKey IHCCAYCGZOLTEU-UHFFFAOYSA-M; synonyms 3-carboxyfuran; 3-furancarboxylic acid; 3-furoic acid; furan-3-carboxylate; furan-3-carboxylic acid; MetaCyc CPD-25853
monodictyphenone (cpd46674): formula C15H11O6, charge -1, mass 287.248; SMILES Cc1cc(O)c(C(=O)c2c(O)cccc2O)c(C(=O)[O-])c1; InChIKey UMNWQJSVQOCNEM-UHFFFAOYSA-M; synonyms 2-(2,6-dihydroxybenzoyl)-3-hydroxy-5-methylbenzoate; MetaCyc CPD-23470
ethyl malonate (cpd46677): formula C5H7O4, charge -1, mass 131.108; SMILES CCOC(=O)CC(=O)[O-]; InChIKey HGINADPHJQTSKN-UHFFFAOYSA-M; synonyms 3-ethoxy-3-oxopropanoic acid; ethyl hydrogen malonate; mono-ethyl malonate; monoethyl hydrogen malonate; MetaCyc CPD-25855
5-hydroxypicolinate (cpd46678): formula C6H4NO3, charge -1, mass 138.102; SMILES O=C([O-])c1ccc(O)cn1; InChIKey CGRRUFNHHQCLDZ-UHFFFAOYSA-M; synonyms 5-hydroxypyridine-2-carboxylate; MetaCyc CPD-22516; reaction: NADH + O2 + 2 H+ + 5-hydroxypicolinate => H2O + NAD + CO2 + 2,5-Dihydroxypyridine (rxn60206)
2-(3-methylphenyl)acetate (cpd46679): formula C9H9O2, charge -1, mass 149.169; SMILES Cc1cccc(CC(=O)[O-])c1; InChIKey GJMPSRSMBJLKKB-UHFFFAOYSA-M; synonyms (3-methylphenyl)acetate; 3-methylphenylacetic acid; MetaCyc CPD-25869
(S)-pantoate (cpd46680): formula C6H11O4, charge -1, mass 147.15; SMILES CC(C)(CO)[C@H](O)C(=O)[O-]; InChIKey OTOIIPJYVQJATP-SCSAIBSYSA-M; synonyms D-pantoate; MetaCyc CPD-25381; reaction: NAD + (S)-pantoate <=> NADH + H+ + 2-Dehydropantoate (rxn58619)
2,3-dihydroxypicolinate (cpd46681): formula C6H4NO4, charge -1, mass 154.102; SMILES O=C([O-])c1[nH]ccc(=O)c1O; InChIKey NLNJLZRQHDZFBV-UHFFFAOYSA-M; MetaCyc CPD-22553; reaction: 2,3-dihydroxypicolinate => Dipicolinate (rxn59423)
(3S)-4-methyl-3-(2-phenylethyl)-1,3-dihydro-1,4-benzodiazepine-2,5-dione (cpd46682): formula C18H18N2O2, charge 0, mass 294.352; SMILES CN1C(=O)c2ccccc2NC(=O)[C@@H]1CCc1ccccc1; InChIKey SOFQQKCHVVNLSC-INIZCTEOSA-N; MetaCyc CPD-25975; reaction: Formaldehyde + 3-methyl-2-(2-phenylethyl)quinazolin-4-one => (3S)-4-methyl-3-(2-phenylethyl)-1,3-dihydro-1,4-benzodiazepine-2,5-dione (rxn60430)
3-methyl-2-(2-phenylethyl)quinazolin-4-one (cpd46683): formula C17H16N2O, charge 0, mass 264.326; SMILES Cn1c(CCc2ccccc2)nc2ccccc2c1=O; InChIKey XUVVZSSPYULLJW-UHFFFAOYSA-N; MetaCyc CPD-25976; reaction: Formaldehyde + 3-methyl-2-(2-phenylethyl)quinazolin-4-one => (3S)-4-methyl-3-(2-phenylethyl)-1,3-dihydro-1,4-benzodiazepine-2,5-dione (rxn60430)
quinazoline (cpd46684): formula C8H6N2, charge 0, mass 130.149; SMILES c1ccc2ncncc2c1; InChIKey JWVCLYRUEFBMGU-UHFFFAOYSA-N; synonyms 1,3-benzodiazine; 1,3-diazanaphthalene; 5,6-benzopyrimidine; chinazolin; phenmiazine; MetaCyc CPD-22296
2-benzyl-3-methylquinazolin-4-one (cpd46685): formula C16H14N2O, charge 0, mass 250.299; SMILES Cn1c(Cc2ccccc2)nc2ccccc2c1=O; InChIKey JGSQZCHIKVHDQV-UHFFFAOYSA-N; MetaCyc CPD-25972
tilivalline (cpd46686): formula C20H19N3O2, charge 0, mass 333.389; SMILES O=C1c2cccc(O)c2N[C@@H](c2c[nH]c3ccccc23)[C@@H]2CCCN12; InChIKey AJZNARCWDDMOPL-WMZOPIPTSA-N; synonyms (11S,11aS)-9-hydroxy-11-(1H-indol-3-yl)-1,2,3,10,11,11a-hexahydro-5H-pyrrolo[2,1-c][1,4]benzodiazepin-5-one; (7S,8S)-11-hydroxy-8-(1H-indol-3-yl)-3,9-diazatricyclo[8.4.0.0(3,7)]tetradeca-1(10),11,13-trien-2-one; epitilivalline; MetaCyc CPD-25729
spiromalbramide (cpd46687): formula C21H23Cl2N3O2, charge 0, mass 420.338; SMILES CC1(C)[C@@H]2C[C@]34CCCN3C[C@@]2(C[C@@]12C(=O)Nc1cc(Cl)c(Cl)cc12)NC4=O; InChIKey GOAWOFRXKDBTDF-PSMQTCRGSA-N; MetaCyc CPD-25420
(+)-versicolamide B (cpd46688): formula C26H29N3O4, charge 0, mass 447.533; SMILES CC1(C)C=Cc2c(ccc3c2NC(=O)[C@]32C[C@@]34NC(=O)[C@]5(CCCN5C3=O)C[C@@H]4C2(C)C)O1; InChIKey RNWRZMCJFWSZOX-XRNKBYASSA-N; MetaCyc CPD-25434
O-glycolyl-L-carnitine (cpd46690): formula C9H17NO5, charge 0, mass 219.237; SMILES C[N+](C)(C)C[C@@H](CC(=O)[O-])OC(=O)CO; InChIKey CGALRBHTEZSWGM-SSDOTTSWSA-N; MetaCyc CPD-22851; reaction: Carnitine + glycolyl-CoA <=> CoA + O-glycolyl-L-carnitine (rxn60266)
O-pentanoyl-L-carnitine (cpd46691): formula C12H23NO4, charge 0, mass 245.318; SMILES CCCCC(=O)O[C@H](CC(=O)[O-])C[N+](C)(C)C; InChIKey VSNFQQXVMPSASB-SNVBAGLBSA-N; synonyms valeryl-carnitine; MetaCyc CPD-25878
ivermectin (cpd46692): formula C47H71O14R, charge 0; SMILES *C[C@H](C)[C@H]1O[C@]2(CC[C@@H]1C)C[C@@H]1C[C@@H](C/C=C(\C)[C@@H](O[C@H]3C[C@H](OC)[C@@H](O[C@H]4C[C@H](OC)[C@@H](O)[C@H](C)O4)[C@H](C)O3)[C@@H](C)/C=C/C=C3\CO[C@@H]4[C@H](O)C(C)=C[C@@H](C(=O)O1)[C@]34O)O2; synonyms Ivermax; Ivomec; Mectizan; Noromectin; Privermectin; Sklice; Stromectol; Vetrimec; MetaCyc CPD-25537
selamectin (cpd46693): formula C43H63NO11, charge 0, mass 769.971; SMILES CO[C@H]1C[C@H](O[C@@H]2/C(C)=C/C[C@@H]3C[C@@H](C[C@]4(CC[C@H](C)[C@@H](C5CCCCC5)O4)O3)OC(=O)[C@@H]3C=C(C)/C(=N/O)[C@H]4OCC(=C/C=C/[C@@H]2C)[C@]43O)O[C@@H](C)[C@@H]1O; InChIKey AFJYYKSVHJGXSN-FTODOPJASA-N; synonyms (1R,4S,5'S,6R,6'S,8R,10E,12S,13S,14E,16E,20R,21Z,24S)-6'-cyclohexyl-24-hydroxy-21-hydroxyimino-12-[(2R,4S,5S,6S)-5-hydroxy-4-methoxy-6-methyloxan-2-yl]oxy-5',11,13,22-tetramethylspiro[3,7,19-trioxatetracyclo[15.6.1.14,8.020,24]pentacosa-10,14,16,22-tetraene-6,2'-oxane]-2-one; MetaCyc CPD-25538
N-methylanabasine (cpd46694): formula C11H17N2, charge 1, mass 177.269; SMILES C[NH+]1CCCCC1c1cccnc1; InChIKey WHAIHNKQZOMXJJ-UHFFFAOYSA-O; synonyms 1-methyl-2-(3-pyridyl)piperidine; MetaCyc CPD-22879
doramectin (cpd46695): formula C50H74O14, charge 0, mass 899.126; SMILES COC1C[C@H](O[C@H]2[C@H](C)O[C@@H](O[C@@H]3/C(C)=C/C[C@@H]4C[C@@H](C[C@]5(C=C[C@H](C)[C@@H](C6CCCCC6)O5)O4)OC(=O)[C@@H]4C=C(C)[C@@H](O)[C@H]5OCC(=C/C=C/[C@@H]3C)[C@]54O)C[C@@H]2OC)O[C@@H](C)[C@@H]1O; InChIKey QLFZZSKTJWDQOS-XIFGBOTQSA-N; MetaCyc CPD-22128
eprinomectin (cpd46696): formula C49H72NO14R, charge 0; SMILES *C[C@H](C)[C@H]1O[C@]2(C=C[C@@H]1C)C[C@@H]1C[C@@H](C/C=C(\C)[C@@H](O[C@H]3C[C@H](OC)[C@@H](O[C@H]4C[C@H](OC)[C@@H](NC(C)=O)[C@H](C)O4)[C@H](C)O3)[C@@H](C)/C=C/C=C3\CO[C@@H]4[C@H](O)C(C)=C[C@@H](C(=O)O1)[C@]34O)O2; synonyms Eprinex; MK 397; MK-397; eprinomectina; eprinomectine; eprinomectinum; MetaCyc CPD-25539
abamectin (cpd46697): MetaCyc CPD-25437
soladulcidine (cpd46699): formula C27H46NO2, charge 1, mass 416.666; SMILES C[C@@H]1CC[C@@]2([NH2+]C1)O[C@H]1C[C@H]3[C@@H]4CC[C@H]5C[C@@H](O)CC[C@]5(C)[C@H]4CC[C@@]3(C)[C@H]1[C@@H]2C; InChIKey XYNPYHXGMWJBLV-RFGPBLIYSA-O; MetaCyc CPD-22270; reaction: NADP + soladulcidine <=> NADPH + H+ + solasod-3-one (rxn60133)
cuscohygrine (cpd46701): formula C13H26N2O, charge 2, mass 226.361; SMILES C[NH+]1CCC[C@@H]1CC(=O)C[C@@H]1CCC[NH+]1C; InChIKey ZEBIACKKLGVLFZ-TXEJJXNPSA-P; synonyms 1,3-bis(1-methylpyrrolidin-2-yl)acetone; MetaCyc CPD-22989; reaction: H+ + 1-Methylpyrrolinium + 4-(1-methyl-2-pyrrolidinyl)-3-oxobutanoate => CO2 + cuscohygrine (rxn59141)
demissidine (cpd46702): formula C27H46NO, charge 1, mass 400.666; SMILES C[C@H]1CC[C@@H]2[C@@H](C)[C@H]3[C@H](C[C@H]4[C@@H]5CCC6C[C@@H](O)CC[C@]6(C)[C@H]5CC[C@]34C)[NH+]2C1; InChIKey JALVTHFTYRPDMB-NMZJTGJESA-O; synonyms dihydrosolanidine; MetaCyc CPD-22280; reaction: NAD + demissidine <=> NADH + H+ + solanid-3-one (rxn57624)
hyoscyamine aldehyde (cpd46704): formula C17H22NO3, charge 1, mass 288.366; SMILES C[NH+]1[C@@H]2CC[C@H]1C[C@@H](OC(=O)C(C=O)c1ccccc1)C2; InChIKey RMBZQGMKGCCRKF-SPUOUPEWSA-O; MetaCyc CPD-22504
yaequinolone C (cpd46706): formula C27H33NO7, charge 0, mass 483.56; SMILES COc1ccc([C@@]2(O)c3c(ccc(/C=C/C4(C)CCC(C(C)(C)O)O4)c3O)NC(=O)[C@@H]2OC)cc1; InChIKey UUEDXFOVEZEJLQ-RPJCIHFCSA-N; synonyms (3R,4R)-4,5-dihydroxy-6-[(E)-2-[5-(2-hydroxypropan-2-yl)-2-methyloxolan-2-yl]ethenyl]-3-methoxy-4-(4-methoxyphenyl)-1,3-dihydroquinolin-2-one; MetaCyc CPD-25956; reaction: (4E)-1-(3,3-dimethyloxiran-2-yl)-3-hydroxy-3-methylhex-4-en-6-yl-quinolinone B <=> yaequinolone C (rxn60121)
aspoquinolone C/D (cpd46707): formula C27H33NO7, charge 0, mass 483.56; SMILES COc1ccc([C@@]2(O)c3c(ccc(/C=C/C4(C)CCC(O)C(C)(C)O4)c3O)NC(=O)[C@@H]2OC)cc1; InChIKey UTNVYRJWGOKFBF-RPJCIHFCSA-N; MetaCyc CPD-25980
penigequinolone B (cpd46711): formula C27H33NO6, charge 0, mass 467.561; SMILES COc1ccc([C@@]2(O)c3c(ccc(/C=C/[C@@]4(C)CCC(C)(C)CO4)c3O)NC(=O)[C@@H]2OC)cc1; InChIKey CVWJKBJRSZXDIW-NURUMYOOSA-N; MetaCyc CPD-25966; reaction: Donor-H2 + yaequinolone D <=> H2O + Acceptor + penigequinolone B (rxn60590)
yaequinolone A (cpd46712): formula C16H15NO4, charge 0, mass 285.299; SMILES COc1ccc([C@]2(O)c3ccccc3NC(=O)[C@@H]2O)cc1; InChIKey VJLVPUFVTPJHDI-HOCLYGCPSA-N; MetaCyc CPD-25961
4-oxo-1,4-dihydroquinoline-3-carboxylate (cpd46716): formula C10H6NO3, charge -1, mass 188.162; SMILES O=C(O)c1c[n-]c2ccccc2c1=O; InChIKey CVXCNANTLDZRHA-UHFFFAOYSA-M; synonyms 4-oxo-1,4-dihydroquinoline-3-carboxylic acid; 4-oxo-1H-quinoline-3-carboxylate; 4-oxo-1H-quinoline-3-carboxylic acid; MetaCyc CPD-25977
yaequinolone J1 (cpd46718): formula C27H31NO5, charge 0, mass 449.546; SMILES COc1ccc([C@@]2(O)c3c(ccc4c3O[C@@](C)(CCC=C(C)C)C=C4)NC(=O)[C@@H]2OC)cc1; InChIKey CPWPNTRWIIAFEG-DOEKTCAHSA-N; MetaCyc CPD-25969; reaction: (4E)-2-methyl-6-methylidenenona-2,4-dienyl-quinolinone B => yaequinolone J1 (rxn58354)
yaequinolone B (cpd46720): formula C21H21NO6, charge 0, mass 383.4; SMILES COc1ccc([C@@]2(O)c3c(ccc(/C=C/C(C)=O)c3O)NC(=O)[C@@H]2OC)cc1; InChIKey XYRSQOXRWJBEIG-PXODQFSGSA-N; synonyms (3R,4R)-4,5-dihydroxy-3-methoxy-4-(4'-methoxyphenyl)-6-[(E)-3-oxobut-1-enyl]-1,3-dihydroquinolin-2-one; MetaCyc CPD-25962
penigequinolone A (cpd46721): formula C27H33NO6, charge 0, mass 467.561; SMILES COc1ccc([C@@]2(O)c3c(ccc(/C=C/[C@]4(C)CCC(C)(C)CO4)c3O)NC(=O)[C@@H]2OC)cc1; InChIKey CVWJKBJRSZXDIW-WIAMJCSFSA-N; synonyms (3R,4R)-4,5-dihydroxy-3-methoxy-4-(4-methoxyphenyl)-6-[(E)-2-[(2S)-2,5,5-trimethyloxan-2-yl]ethenyl]-1,3-dihydroquinolin-2-one; MetaCyc CPD-25958; reaction: Donor-H2 + yaequinolone D <=> H2O + Acceptor + penigequinolone A (rxn59052)
7-chloro-1-ethyl-4-oxoquinoline-3-carboxylate (cpd46723): formula C12H9ClNO3, charge -1, mass 250.661; SMILES CCn1cc(C(=O)[O-])c(=O)c2ccc(Cl)cc21; InChIKey QZUCTUIUIAGUSQ-UHFFFAOYSA-M; MetaCyc CPD-25979
yaequinolone J2 (cpd46725): formula C27H31NO5, charge 0, mass 449.546; SMILES COc1ccc([C@@]2(O)c3c(ccc4c3O[C@](C)(CCC=C(C)C)C=C4)NC(=O)[C@@H]2OC)cc1; InChIKey CPWPNTRWIIAFEG-WYMJOSIYSA-N; MetaCyc CPD-25970; reaction: (4E)-2-methyl-6-methylidenenona-2,4-dienyl-quinolinone B => yaequinolone J2 (rxn59669)
yaequinolone F (cpd46727): formula C27H31NO6, charge 0, mass 465.545; SMILES C=C(C)C1CCC(C)(/C=C/c2ccc3c(c2O)[C@](O)(c2ccc(OC)cc2)[C@@H](OC)C(=O)N3)O1; InChIKey BNZZZUQOYBAEPR-NWNQVQQSSA-N; MetaCyc CPD-25964
pralatrexate (cpd46728): formula C23H21N7O5, charge -2, mass 475.463; SMILES C#CCC(Cc1cnc2nc(N)nc(N)c2n1)c1ccc(C(=O)N[C@@H](CCC(=O)[O-])C(=O)[O-])cc1; InChIKey OGSBUKJUDHAQEA-WMCAAGNKSA-L; synonyms (2S)-2-((4-((1RS)-1-((2,4-Diaminopteridin-6-yl)methyl)but-3-ynyl)benzoyl)amino)pentanedioic acid; (2S)-2-({4-[1-(2,4-diaminopteridin-6-yl)pent-4-yn-2-yl]benzoyl}amino)pentanedioic acid; 10-Propargyl-10-deazaaminopterin; Folotyn; HSDB 7786; N-(4-(1-((2,4-Diamino-6-pteridinyl)methyl)-3-butynyl)benzoyl)-L-glutamic acid; N-{4-[1-(2,4-diaminopteridin-6-yl)pent-4-yn-2-yl]benzoyl}-L-glutamic acid; pralatrexato; MetaCyc CPD-25817